Text mining of the figure suggests these Homo sapiens genes: SELENOP, LRP8, SELENBP1, SELENOF, GPX4, SELENOW

Caption: Hypothetical model of Se transport across blood–brain barrier (BBB) and blood–cerebrospinal fluid barrier (BCB). Circulating SELENOP present in blood and CSF is taken up by LRP8-positive cells in the epithelial (BBB) and ependymal (BCB) layers, resynthesized in neighboring astrocytes, and released to supply LRP8-positive neurons with Se. In the astrocytes, SELENBP1 sequesters Se from selenoprotein synthesis and thus negatively regulating SELENOP production. There is also evidence indicating the existence of the SELENOP-independent Se uptake pathway (). Reproduced from with modification.
Paper: Selenium at the Neural Barriers: A Review. Nikolay Solovyev, et al. Front Neurosci. 2021;15:630016. PMC7892976, F2
Pathway figure: Se transport across blood–brain barrier (BBB) and blood–cerebrospinal fluid barrier (BCB)
